A drug group

This drug group is Motexafin.
KEGG drug group DG02896

[Members]
* D05080  Motexafin gadolinium (USAN)
* D05081  Motexafin lutetium (USAN)
